Propyl alcohol Drug Metabolism Action Pathway (PW145527)

Organism: Homo sapiens
Category: Drug Action

Compounds and other labels in the diagram
Propyl alcohol